RUNX2 regulates genes involved in cell migration

Organism: Homo sapiens
Source: Reactome R-HSA-8941332

RUNX2 regulates expression of several genes implicated in cell migration during normal development and bone metastasis of breast cancer cells.
RUNX2 stimulates transcription of the ITGA5 gene, encoding Integrin alpha 5. Integrin alpha-5 promotes adhesion of breast cancer cells to the bone, thus facilitating formation of bone metastases (Li et al. 2016). ITGA5 is implicated in migration of human dental pulp stem cells (Xu et al. 2015). In zebrafish, Integrin alpha-5 coordinates cell migration during development of sensory organs (Bhat et al. 2011). During mouse retinal angiogenesis, Integrin alpha-5 regulates migration of endothelial cells (Stenzel et al. 2011).
The ITGBL1 gene encodes Integrin beta like protein 1, which is implicated in regulation of TGF-beta signaling and RUNX2-induced bone metastasis of breast cancer (Li et al. 2015).
RUNX2 mediated transcription of the MMP13 gene, encoding Colagenase 3 (Matrix metalloproteinase 13), is stimulated by AKT mediated phosphorylation of RUNX2 and is implicated in invasiveness of breast cancer cells (Pande et al. 2013). MMP13 is involved in migration of innate immune system cells in response to injury (Zhang et al. 2008) and in remodelling of skeletal tissues (Ortega et al. 2003).
References, PMID: 12814943, 26060017, 18641354, 26823759, 27317874, 22164214, 21880786, 23389849

Part of: Transcriptional regulation by RUNX2

Steps in order:

Reaction 1: Activated AKT phosphorylates RUNX2
Equation: RUNX2:CBFB + 3 ATP → 3 ADP + p-S196,T198,T200-RUNX2:CBFB
Compartment: nucleoplasm
Enzyme or catalyst: Active AKT, protein serine/threonine kinase activity (EC 2.7.11.-)
Activated AKT phosphorylates RUNX2 without affecting its association with CBFB or its nuclear localization. Based on studies using recombinant mouse Runx2, the most prominent AKT target sites in human RUNX2 are inferred to be serine residue S196 and threonine residues T198 and T200. These sites are evolutionarily conserved and match S203, T205 and T207 of the recombinant mouse Runx2 (Pande et al. 2013). In addition to phosphorylating RUNX2, which increases its affinity for some target promoters (Pande et al. 2013), AKT signaling also stabilizes RUNX2 protein. Increased AKT signaling, achieved by knocking down PTEN, a negative regulator of AKT activation, reduces RUNX2 protein degradation, which possibly involves AKT-mediated nuclear exclusion of transcription factors FOXO1 and FOXO3. Increased RUNX2 activity in response to AKT signaling is implicated in vascular calcification, a pathological feature of atherosclerosis, diabetes mellitus and renal disease (Deng et al. 2015).
Where:
  RUNX2:CBFB = complex of RUNX2, CBFB
  RUNX2 = any of RUNX2-P1, RUNX2-P2
  p-S196,T198,T200-RUNX2:CBFB = complex of p-S196,T198,T200-RUNX2, CBFB
  p-S196,T198,T200-RUNX2 = any of p-S196,T198,T200-RUNX2-P1, p-S182,T184,T186-RUNX2-P2
  p-S196,T198,T200-RUNX2-P1: with O-phospho-L-serine at 196, O-phospho-L-threonine at 198, O-phospho-L-threonine at 200
  p-S182,T184,T186-RUNX2-P2: with O-phospho-L-serine at 182, O-phospho-L-threonine at 184, O-phospho-L-threonine at 186
  Active AKT = any of p-T308,S473-AKT1, p-T309,S474-AKT2, p-T305,S472-AKT3
  p-T308,S473-AKT1: with O-phospho-L-threonine at 308, O-phospho-L-serine at 473
  p-T309,S474-AKT2: with O-phospho-L-threonine at 309, O-phospho-L-serine at 474
  p-T305,S472-AKT3: with O-phospho-L-threonine at 305, O-phospho-L-serine at 472
References, PMID: 23389849, 25378413
Follows, from another pathway: AKT translocates to the nucleus (in PI3K/AKT Signaling); RUNX2 binds CBFB (in Transcriptional regulation by RUNX2)
Followed by: step 2

Reaction 2: RUNX2:CBFB binds the MMP13 gene promoter
Equation: p-S196,T198,T200-RUNX2:CBFB + MMP13 gene → p-S196,T198,T200-RUNX2:CBFB:MMP13 gene
Compartment: nucleoplasm
AKT-mediated phosphorylation of RUNX2 increases affinity of the RUNX2:CBFB complex for the promoter of the MMP13 gene, encoding Colagenase-3 (Matrix metalloproteinase-13) (Pande et al. 2013).
Where:
  p-S196,T198,T200-RUNX2:CBFB:MMP13 gene = complex of p-S196,T198,T200-RUNX2:CBFB, MMP13 gene
References, PMID: 23389849
Followed by: step 3

Reaction 3: MMP13 gene expression is stimulated by RUNX2:CBFB
Equation: MMP13 gene [nucleoplasm] → MMP13 [extracellular region]
Positive regulators: p-S196,T198,T200-RUNX2:CBFB:MMP13 gene [nucleoplasm] (active unit: p-S196,T198,T200-RUNX2:CBFB)
RUNX2:CBFB-mediated transcription of the MMP13 gene, encoding Colagenase-3 (Matrix metalloproteinase-13), is stimulated by AKT-mediated phosphorylation of RUNX2 and is implicated in invasiveness of breast cancer cells (Pande et al. 2013).
References, PMID: 23389849

Reaction 4: RUNX2:CBFB binds the ITGA5 gene promoter
Equation: ITGA5 gene + RUNX2:CBFB → RUNX2:CBFB:ITGA5 gene
Compartment: nucleoplasm
RUNX2, presumably associated with CBFB, binds to OSE2 (osteoblast-specific cis-acting element 2) sites in the promoter of the ITGA5 gene, encoding Integrin alpha-5 (Li et al. 2016).
Where:
  RUNX2:CBFB:ITGA5 gene = complex of ITGA5 gene, RUNX2:CBFB
References, PMID: 27317874
Follows, from another pathway: RUNX2 binds CBFB (in Transcriptional regulation by RUNX2)
Followed by: step 5

Reaction 5: ITGA5 gene expression is stimulated by RUNX2:CBFB
Equation: ITGA5 gene [nucleoplasm] → ITGA5(42-894) [plasma membrane]
Positive regulators: RUNX2:CBFB:ITGA5 gene [nucleoplasm] (active unit: RUNX2:CBFB)
Binding of RUNX2, presumably associated with CBFB, to OSE2 (osteoblast specific element 2) sites in the promoter of the ITGA5 stimulates ITGA5 transcription. Integrin alpha-5, encoded by the ITGA5 gene, promotes adhesion of breast cancer cells to the bone, thus facilitating formation of bone metastases (Li et al. 2016).
References, PMID: 27317874

Reaction 6: RUNX2:CBFB binds the ITGBL1 gene promoter
Equation: ITGBL1 gene + RUNX2:CBFB → RUNX2:CBFB:ITGBL1 gene
Compartment: nucleoplasm
RUNX2, presumably associated with CBFB, binds to RUNX2 binding sites in the promoter of the ITGBL1 gene, encoding Integrin beta-like protein 1 (Li et al. 2015).
Where:
  RUNX2:CBFB:ITGBL1 gene = complex of ITGBL1 gene, RUNX2:CBFB
References, PMID: 26060017
Follows, from another pathway: RUNX2 binds CBFB (in Transcriptional regulation by RUNX2)
Followed by: step 7

Reaction 7: ITGBL1 gene expression is stimulated by RUNX2
Equation: ITGBL1 gene [nucleoplasm] → ITGBL1 [plasma membrane]
Positive regulators: RUNX2:CBFB:ITGBL1 gene [nucleoplasm] (active unit: RUNX2:CBFB)
Binding of RUNX2, presumably associated with CBFB, to RUNX2 response elements in the promoter of the ITGBL1 gene stimulates ITGBL1 transcription. ITGBL1 encodes Integrin beta-like protein 1, which is implicated in regulation of TGF-beta signaling and RUNX2-induced bone metastasis of breast cancer (Li et al. 2015).
References, PMID: 26060017

Members (8): AKT1, AKT2, AKT3, CBFB, ITGA5, ITGBL1, MMP13, RUNX2